Pathway figure: MTOR signaling pathway
Paper: Regulation of mTOR signaling by long non-coding RNA. Karam Aboudehen. Biochim Biophys Acta Gene Regul Mech. ;1863(4):194449-194449. PMC7125019, F1
Possible Homo sapiens genes, matched automatically to the figure's text: MLST8, HIF1A, YY1, ULK1, ATG13, RHO, SGK1, DEPTOR

Caption: The mTOR signaling pathway. Protein components and downstream effectors of A) mTORC1 and B) mTORC2.
